Host immune response to viral infection (Interferon Signaling Pathways)
Repressed induction of interferon-related microRNAs miR-146a and miR-155 in peripheral blood mononuclear cells infected with HCV genotype 4. Nada El-Ekiaby, et al. FEBS Open Bio. 2012;2:179-186. PMC3642156, F1

Host immune response to viral infection (Interferon Signaling Pathways). HCV RNA is recognized by the RNA-helicase, retinoic acid inducible gene I (RIG-I). This interaction recruits IPS-1 activating a signaling cascade with a final activation of interferon regulatory factor 3 and 7 (IRF3 & IRF7). IRF 3 & 7 induce IFN-α production []. Viral RNA can also be sensed by toll-like receptor 7 (TLR-7), which recruits TRAF6, IRAK1 and IRAK4, subsequently activating IRF-7 and inducing IFN-α production []. Released IFN binds to its receptor, interferon-α-receptor (IFNAR), leading to phosphorylation and activation of janus kinase 1 (JAK1) and tyrosine kinase 2 (Tyk2). Both kinases activate STAT 1 & 2, which form a complex with IRF9 and induce the expression of the ISG, MxA []. The JAK/STAT pathway is regulated by SOCS1, which inhibits STAT1 activation []. RIG-I and TLR-7 pathways as well as IFN induce the expression of miR-146a and miR-155 [–]. MiR-146a targets and inhibits IRAK1, TRAF6 and STAT1, suppressing interferon release and the JAK/STAT pathway [, ], while miR-155 inhibits SOCS1, enhancing the JAK/STAT pathway [].

Text mining of the figure suggests these Homo sapiens genes: TRAF6, SOCS1, TLR7, IRAK1, STAT2, TYK2
Text mining of the figure suggests these Mus musculus genes: Traf6, Socs1, Ifna, Tlr7, Irak1, Stat2, Tyk2
